RNA polymerase sigma factor, ECF subfamily
KEGG ortholog K29211
Symbol: botR
